Pathway: fatty acid biosynthesis
Organism: Staphylococcus aureus (strain COL)

Class: Lipid metabolism

Member: Acyl carrier protein, gene acpP (SACOL1247), UniProt Q5HGK0
  Location: Cytoplasm
  Function: Carrier of the growing fatty acid chain in fatty acid biosynthesis.
  Evidence for the pathway: by sequence model
Member: Malonyl CoA-acyl carrier protein transacylase, gene fabD (SACOL1244), UniProt Q5HGK3, EC 2.3.1.39
  holo-[ACP] + malonyl-CoA = malonyl-[ACP] + CoA [RHEA:41792]
Member: 3-oxoacyl-[acyl-carrier-protein] synthase 2, gene fabF (SACOL0988), UniProt Q5HHA1, EC 2.3.1.179
  a fatty acyl-[ACP] + malonyl-[ACP] + H(+) = a 3-oxoacyl-[ACP] + holo-[ACP] + CO2 [RHEA:22836]
  (9Z)-hexadecenoyl-[ACP] + malonyl-[ACP] + H(+) = 3-oxo-(11Z)-octadecenoyl-[ACP] + holo-[ACP] + CO2 [RHEA:55040]
  Function: Involved in the type II fatty acid elongation cycle. Catalyzes the elongation of a wide range of acyl-ACP by the addition of two carbons from malonyl-ACP to an acyl acceptor. Can efficiently catalyze the conversion of palmitoleoyl-ACP (cis-hexadec-9-enoyl-ACP) to cis-vaccenoyl-ACP (cis-octadec-11-enoyl-ACP), an essential step in the thermal regulation of fatty acid composition.
  Evidence for the pathway: by similarity
Member: 3-oxoacyl-[acyl-carrier-protein] reductase FabG, gene fabG (SACOL1245), UniProt Q5HGK2, EC 1.1.1.100
  a (3R)-hydroxyacyl-[ACP] + NADP(+) = a 3-oxoacyl-[ACP] + NADPH + H(+) [RHEA:17397]
Member: Beta-ketoacyl-[acyl-carrier-protein] synthase III, gene fabH (SACOL0987), UniProt Q5HHA2, EC 2.3.1.180
  malonyl-[ACP] + acetyl-CoA + H(+) = 3-oxobutanoyl-[ACP] + CO2 + CoA [RHEA:12080]
  Location: Cytoplasm
  Function: Catalyzes the condensation reaction of fatty acid synthesis by the addition to an acyl acceptor of two carbons from malonyl-ACP. Catalyzes the first condensation reaction which initiates fatty acid synthesis and may therefore play a role in governing the total rate of fatty acid production. Possesses both acetoacetyl-ACP synthase and acetyl transacylase activities. Its substrate specificity determines the biosynthesis of branched-chain and/or straight-chain of fatty acids.
  Evidence for the pathway: by sequence model
